Reaction: Beta alanylL alanine (MNXM1092591) + H2O (WATER) = D-alanine (MNXM1105731) + L-alanine (MNXM1105732)
Not balanced or not checked.
Compounds:
- Beta alanylL alanine (MNXM1092591; biggM:balaala)
- H2O (WATER; mnx:WATER), H2O, charge 0, SMILES [H]O[H]
- D-alanine (MNXM1105731; chebi:57416), C3H7NO2, charge 0, SMILES C[C@@H]([NH3+])C(=O)[O-]
- L-alanine (MNXM1105732; chebi:57972), C3H7NO2, charge 0, SMILES C[C@H]([NH3+])C(=O)[O-]

The same reaction in each source database:
- BiGG: D-Alanine + L-Alanine = H2O H2O + Beta alanylL alanine

Names: Beta alanine L alanine dipeptidase

Source identifiers: BiGG DALAALAD
MetaNetX MNXR155665
